5'-Phospho-ribosyl-4-(N-succino-carboxamide)-5-amino-imidazole = 5'-Phospho-ribosyl-4-carboxamido-5-amino-imidazole + Fumaric acid ( Purine nucleotides and Nucleosides metabolism )

Organism: Homo sapiens
Source: INOH (Pathway Commons 12) MI0036680

Steps:

1. Lyase process
Reaction: 5'-Phospho-ribosyl-4-(N-succino-carboxamide)-5-amino-imidazole <=> 5'-Phospho-ribosyl-4-carboxamido-5-amino-imidazole + Fumaric acid
Location: cell
Catalysed by: ADSL
Where:
  5'-Phospho-ribosyl-4-(N-succino-carboxamide)-5-amino-imidazole = SAICAR
  5'-Phospho-ribosyl-4-carboxamido-5-amino-imidazole = AICA ribonucleotide
Follows, from another pathway: 5'-Phospho-ribosyl-4-carboxamido-5-amino-imidazole + Pyrophosphate = 5-Amino-4-imidazole-carboxyamide + D-5-Phospho-ribosyl 1-diphosphate ( Purine nucleotides and Nucleosides metabolism )

Members (1): ADSL